MNXR104603: Transport into the mitochondria (carnitine)

Reaction: Stearidonyl carnitine (MNXM1372546) [side 1] = Stearidonyl carnitine (MNXM1372546) [side 2]
Mass and charge balanced. Transport between compartments.
Compounds:
- Stearidonyl carnitine (MNXM1372546; chebi:175355), C25H41NO4, charge 0, SMILES CC/C=C\C/C=C\CC/C=C\CC/C=C\CCC(=O)OC(CC(=O)[O-])C[N+](C)(C)C

The same reaction in each source database:
- BiGG STRDNCCRNt (Transport into the mitochondria (carnitine)): Stearidonyl carnitine [mitochondrion] = Stearidonyl carnitine [cytosol]
- VMH STRDNCCRNt: stearidonyl carnitine [cytosol] => stearidonyl carnitine [mitochondrion]
